DAG1 core M3 glycosylations

Organism: Homo sapiens
Source: Reactome R-HSA-8932505; GO: protein O-linked glycosylation (GO:0006493)

Parent pathway: DAG1 glycosylations

Core M3 glycans are initiated by beta-1,4-linked GlcNAc extension of O-mannose and always contain the trisaccharide linker glycan GalNAc-GlcNAc-ManP bound to O-threonines of the core protein. The only glycan known to be bound to Core M3 is matriglycan, a glycosaminoglycan (GAG)-like polysaccharide consisting of a long linear chain of repeating [-3GlcAβ1,3Xylα1-] heterodisaccharide and two ribitolphosphate subunits (reviewed in Praissman & Wells 2014; Katz & Diskin, 2024).
Evidence (PubMed): 24786756, 38516183

Steps in order:

Step 1. POMT1:POMT2 transfers Man from Dol-P-Man to DAG1(30-653)
Co-expression of both protein O-mannosyl-transferases 1 and 2 (POMT1 and POMT2; CAZy family GT39) is necessary for enzyme activity (Manya et al. 2004), that is mediating the transfer of mannosyl residues to the hydroxyl group of threonine residues of proteins such as alpha-dystroglycan (DAG1; MIM:128239). This process occurs in the ER lumen and both POMT isozymes are ER membrane residents. O-Mannosyl residues are also called M0.
DAG1 is a cell surface protein that plays an important role in the assembly of the extracellular matrix in muscle, brain, and peripheral nerves by linking the basal lamina to cytoskeletal proteins. Defects in POMT2 (MIM:607439) results in defective glycosylation of DAG1 and can cause severe congenital muscular dystrophy dystroglycanopathies ranging from a severe type A, MDDGA2 (brain and eye abnormalities; MIM:613150), through a less severe type B, MDDGB2 (congenital form with mental retardation; MIM:613156) to a milder type C, MDDGC2 (limb girdle form; MIM:603158) (Bertini et al. 2011, Wells 2013). Analogously, mutations in POMT1 can lead to the muscular dystrophy-dystroglycanopathies MDDGA1 (MIM:236670; Beltran-Valero de Bernabe et al., 2002), MDDGB1 (MIM:613155; van Reeuwijk et al., 2006), MDDGC1 (MIM:609308; Balci et al., 2005).
Equation: 3 DOLP-Man [lumenal side of endoplasmic reticulum membrane] + DAG1(30-653) [endoplasmic reticulum lumen] -> 3 DOLP [lumenal side of endoplasmic reticulum membrane] + Man-DAG1 {O-mannosyl-L-threonine at 367, O-mannosyl-L-threonine at 423, O-mannosyl-L-threonine at 481} [endoplasmic reticulum lumen] + 3 H+ [endoplasmic reticulum lumen]
Enzyme or catalyst: POMT1:POMT2 [endoplasmic reticulum membrane], dolichyl-phosphate-mannose-protein mannosyltransferase activity (EC 2.4.1.109)
Where:
  DOLP-Man = dolichyl beta-D-mannosyl phosphate(1-)
  DOLP = dolichyl phosphate(2-)
  POMT1:POMT2 = complex of POMT1, POMT2
Evidence (PubMed): 23329833, 22172424, 15792865, 16575835, 12369018, 14699049
Follows, from another pathway: Autoproteolysis of DAG1 to alpha and beta chains (in Formation of the dystrophin-glycoprotein complex (DGC)); Reorientation of dolichyl phosphate D-mannose in the endoplasmic reticulum membrane (in Synthesis of dolichyl-phosphate mannose)
Next: step 2
Leads on, in another pathway, to: FKTN transfers RboP to GalNAc-GlcNAc-ManP-DAG1 (in Matriglycan biosynthesis on DAG1)

Step 2. POMGNT2 transfers GlcNAc to Man-DAG1
Protein O-linked-mannose beta-1,4-N-acetylglucosaminyltransferase 2 (POMGNT2) transfers N-acetyl-D-glucosamine (GlcNAc) from UDP-GlcNAc to the 4-position of O-mannosylated alpha-dystroglycan (DAG1(30-653)) to generate N-acetyl-D-glucosamine-beta-1,4-O-D-mannosyl-DAG1 (Yoshida-Moriguchi et al. 2013). Defects in POMGNT2 can cause muscular dystrophy-dystroglycanopathy congenital with brain and eye anomalies A8 (MDDGA8; MIM:614830), a congenital muscular dystrophy that severely affects the development of the brain, eyes, and muscle, profound mental retardation, and death usually in the first years of life. This phenotype is also described as Walker-Warburg syndrome (WWS), which represents the most severe end of a phenotypic spectrum of dystroglycanopathies (Manzini et al. 2012). Other mutations in POMGNT2 can cause the milder dystroglycanopathy MDDGC8 (MIM:618135; Endo et al., 2015).
Equation: UDP-GlcNAc + Man-DAG1 {O-mannosyl-L-threonine at 367, O-mannosyl-L-threonine at 423, O-mannosyl-L-threonine at 481} -> UDP + H+ + GlcNAc-Man-DAG1
Compartment: endoplasmic reticulum lumen
Enzyme or catalyst: POMGNT2 [endoplasmic reticulum membrane], protein O-acetylglucosaminyltransferase activity (EC 2.4.1.255)
Where:
  UDP-GlcNAc = UDP-N-acetyl-alpha-D-glucosamine(2-)
  GlcNAc-Man-DAG1: with O-mannosyl-L-threonine at 367, O-mannosyl-L-threonine at 423, O-mannosyl-L-threonine at 481
Evidence (PubMed): 22958903, 23929950, 27066570
Next: step 3

Step 3. B3GALNT2 transfers GalNAc to GlcNAc-Man-DAG1
ER membrane-associated UDP-GalNAc:beta-1,3-N-acetylgalactosaminyltransferase 2 (B3GALNT2) transfers N-acetylgalactosamine (GalNAc) from UDP-GalNAc to GlcNAc-Man-DAG1 via a 1-3 glycosidic bond (Hiruma et al. 2004, Yoshida-Moriguchi et al. 2013). Alpha-dystroglycan (DAG1) is required for binding laminin G-like domain-containing extracellular proteins with high affinity. Defects in B3GALNT2 can cause muscular dystrophy-dystroglycanopathy congenital with brain and eye anomalies A11 (MDDGA11; MIM:615181), a hypoglycosylation defect resulting in a reduced ability of DAG1 to bind laminin and other extracellular matrix ligands. The disorder is characterised by dystroglycanopathy with muscle and brain anomalies (Stevens et al. 2013).
Equation: UDP-GalNAc + GlcNAc-Man-DAG1 -> GalNAc-GlcNAc-Man-DAG1 + UDP + H+
Compartment: endoplasmic reticulum lumen
Enzyme or catalyst: B3GALNT2 [endoplasmic reticulum membrane], acetylgalactosaminyltransferase activity (EC 2.4.1)
Where:
  UDP-GalNAc = UDP-N-acetyl-alpha-D-galactosamine(2-)
  GalNAc-GlcNAc-Man-DAG1: with O-mannosyl-L-threonine at 367, O-mannosyl-L-threonine at 423, O-mannosyl-L-threonine at 481
Evidence (PubMed): 14724282, 23453667, 23929950
Next: step 4

Step 4. POMK 6-phosphorylates mannose in GalNAc-GlcNAc-Man-DAG1
Protein O-mannose kinase (POMK, SGK196) phosphorylates position 6 of the mannosyl residue in modified alpha-dystroglycan GalNAc-GlcNAc-Man-DAG1, completing the core M3 trisaccharide linker on DAG1 (Yoshida-Moriguchi et al. 2013). Alpha-dystroglycan is required for binding laminin G-like domain-containing extracellular proteins with high affinity. Defects in POMK can cause muscular dystrophy-dystroglycanopathy congenital with brain and eye anomalies A12 (MDDGA12; MIM:615249), a congenital muscular dystrophy that disrupts normal muscle development leading to locomotor dysfuction (Di Costanzo et al. 2014).
Equation: ATP + GalNAc-GlcNAc-Man-DAG1 -> ADP + H+ + GalNAc-GlcNAc-Man6P-DAG1
Compartment: endoplasmic reticulum lumen
Enzyme or catalyst: POMK [endoplasmic reticulum membrane], mannokinase activity (EC 2.7.1.7)
Where:
  GalNAc-GlcNAc-Man6P-DAG1: with O-mannosyl-L-threonine at 367, O-mannosyl-L-threonine at 423, O-mannosyl-L-threonine at 481
Evidence (PubMed): 24925318, 23929950
Leads on, in another pathway, to: Glycosylated alpha-DAG1 localizes to Golgi (in Matriglycan biosynthesis on DAG1)

Participating genes (6): B3GALNT2, DAG1, POMGNT2, POMK, POMT1, POMT2